VSX2 (Homo sapiens): relations recorded in Comparative Toxicogenomics Database
This database curates links between chemicals and genes. Its gene-to-gene pairs are inferred by rule, often only because both genes are linked to the same chemical, so the cited papers may not show a direct effect.

VSX2 is affected by CGP 52608 [PMID 28238834]; amosite asbestos [PMID 29626692]; arsenite(3-) [PMID 23974009]; atrazine [PMID 22378314]; benzo[a]pyrene [PMID 27901495]; bisphenol A [PMID 30816183, 32528016, 36126549]; crocidolite asbestos [PMID 29626692]; diazinon [PMID 22964155]; sodium arsenite [PMID 34032870].
VSX2 is in a complex with RORA.